Organism: Cryptococcus deneoformans (strain JEC21 / ATCC MYA-565) (Cryptococcus neoformans var. neoformans serotype D)

Member: Ubiquinone biosynthesis protein COQ4, mitochondrial, gene COQ4 (CNK03000), UniProt P0CM82, EC 4.1.1.130
  a 4-hydroxy-3-methoxy-5-(all-trans-polyprenyl)benzoate + H(+) = a 2-methoxy-6-(all-trans-polyprenyl)phenol + CO2 [RHEA:81179]
  Cofactors: Zn(2+)
  Location: Mitochondrion inner membrane; Peripheral membrane protein; Matrix side
  Evidence for the pathway: by sequence model

Pathway: ubiquinone biosynthesis (cofactor biosynthesis) in Cryptococcus deneoformans (strain JEC21 / ATCC MYA-565) (Cryptococcus neoformans var. neoformans serotype D).
